# Diacylglycerol O-acyltransferase 1 (DGA1, YOR245C, UniProt Q08650) (part 1 of 2)

Organism: Saccharomyces cerevisiae S288C
EC: 2.3.1.20, 2.3.1.22
Location: Endoplasmic reticulum membrane; Single-pass membrane protein (Potential). Lipid droplet
General function: Involved in transferase activity, transferring acyl groups other than amino-acyl groups
Specific function: Catalyzes the terminal and only committed step in triacylglycerol synthesis by using diacylglycerol and fatty acyl CoA as substrates. Required for storage lipid synthesis. May be involved in lipid particle synthesis from the endoplasmic reticulum and ergosterol biosynthesis

## Reactions
long-chain fatty acyl-CoA + DG(16:0/16:0/0:0) => Coenzyme A + TG(16:0/16:0/16:0)
long-chain fatty acyl-CoA + DG(10:0/10:0/0:0) => Coenzyme A + TG(10:0/10:0/10:0)
long-chain fatty acyl-CoA + DG(10:0/14:1(9Z)/0:0) => Coenzyme A + TG(10:0/10:0/14:1(9Z))
long-chain fatty acyl-CoA + DG(10:0/12:0/0:0) => Coenzyme A + TG(10:0/10:0/12:0)
long-chain fatty acyl-CoA + DG(10:0/14:0/0:0) => Coenzyme A + TG(10:0/10:0/14:0)
acyl-CoA + DG(16:0/16:0/0:0) <=> hydron + TG(18:0/18:0/18:0) + Coenzyme A
long-chain fatty acyl-CoA + DG(10:0/12:0/0:0) => Coenzyme A + TG(10:0/12:0/12:0)
long-chain fatty acyl-CoA + DG(10:0/16:0/0:0) => Coenzyme A + TG(10:0/10:0/16:0)
long-chain fatty acyl-CoA + DG(10:0/14:0/0:0) => Coenzyme A + TG(10:0/12:0/14:0)
long-chain fatty acyl-CoA + DG(12:0/12:0/0:0) => Coenzyme A + TG(12:0/12:0/12:0)
long-chain fatty acyl-CoA + DG(10:0/16:1(9Z)/0:0) => Coenzyme A + TG(10:0/10:0/16:1(9Z))
long-chain fatty acyl-CoA + DG(10:0/14:1(9Z)/0:0) => Coenzyme A + TG(10:0/12:0/14:1(9Z))
long-chain fatty acyl-CoA + DG(10:0/18:0/0:0) => Coenzyme A + TG(10:0/10:0/18:0)
long-chain fatty acyl-CoA + DG(10:0/16:0/0:0) => Coenzyme A + TG(10:0/12:0/16:0)
long-chain fatty acyl-CoA + DG(10:0/14:0/0:0) => Coenzyme A + TG(10:0/14:0/14:0)
long-chain fatty acyl-CoA + DG(12:0/14:0/0:0) => Coenzyme A + TG(12:0/12:0/14:0)
long-chain fatty acyl-CoA + DG(10:0/18:1(9Z)/0:0) => Coenzyme A + TG(10:0/10:0/18:1(9Z))
long-chain fatty acyl-CoA + DG(10:0/16:1(9Z)/0:0) => Coenzyme A + TG(10:0/12:0/16:1(9Z))
long-chain fatty acyl-CoA + DG(10:0/14:1(9Z)/0:0) => Coenzyme A + TG(10:0/14:0/14:1(9Z))
long-chain fatty acyl-CoA + DG(12:0/14:1(9Z)/0:0) => Coenzyme A + TG(12:0/12:0/14:1(9Z))
long-chain fatty acyl-CoA + DG(10:0/20:0/0:0) => Coenzyme A + TG(10:0/10:0/20:0)
long-chain fatty acyl-CoA + DG(10:0/18:0/0:0) => Coenzyme A + TG(10:0/12:0/18:0)
long-chain fatty acyl-CoA + DG(10:0/16:0/0:0) => Coenzyme A + TG(10:0/14:0/16:0)
long-chain fatty acyl-CoA + DG(10:0/15:0/0:0) => Coenzyme A + TG(10:0/15:0/15:0)
long-chain fatty acyl-CoA + DG(12:0/16:0/0:0) => Coenzyme A + TG(12:0/12:0/16:0)
long-chain fatty acyl-CoA + DG(12:0/14:0/0:0) => Coenzyme A + TG(12:0/14:0/14:0)
long-chain fatty acyl-CoA + DG(10:0/20:1(13Z)/0:0) => Coenzyme A + TG(10:0/10:0/20:1(13Z))
long-chain fatty acyl-CoA + DG(10:0/18:1(9Z)/0:0) => Coenzyme A + TG(10:0/12:0/18:1(9Z))
long-chain fatty acyl-CoA + DG(10:0/16:1(9Z)/0:0) => Coenzyme A + TG(10:0/14:0/16:1(9Z))
long-chain fatty acyl-CoA + DG(10:0/16:0/0:0) => Coenzyme A + TG(10:0/14:1(9Z)/16:0)
long-chain fatty acyl-CoA + DG(10:0/15:1(9Z)/0:0) => Coenzyme A + TG(10:0/15:0/15:1(9Z))
long-chain fatty acyl-CoA + DG(12:0/16:1(9Z)/0:0) => Coenzyme A + TG(12:0/12:0/16:1(9Z))
long-chain fatty acyl-CoA + DG(12:0/14:1(9Z)/0:0) => Coenzyme A + TG(12:0/14:0/14:1(9Z))
long-chain fatty acyl-CoA + DG(10:0/16:1(9Z)/0:0) => Coenzyme A + TG(10:0/14:1(9Z)/16:1(9Z))
long-chain fatty acyl-CoA + DG(10:0/15:1(9Z)/0:0) => Coenzyme A + TG(10:0/15:1(9Z)/15:1(9Z))
long-chain fatty acyl-CoA + DG(12:0/14:1(9Z)/0:0) => Coenzyme A + TG(12:0/14:1(9Z)/14:1(9Z))
long-chain fatty acyl-CoA + DG(10:0/22:0/0:0) => Coenzyme A + TG(10:0/10:0/22:0)
long-chain fatty acyl-CoA + DG(10:0/20:0/0:0) => Coenzyme A + TG(10:0/12:0/20:0)
long-chain fatty acyl-CoA + DG(10:0/18:0/0:0) => Coenzyme A + TG(10:0/14:0/18:0)
long-chain fatty acyl-CoA + DG(10:0/16:0/0:0) => Coenzyme A + TG(10:0/16:0/16:0)
long-chain fatty acyl-CoA + DG(12:0/18:0/0:0) => Coenzyme A + TG(12:0/12:0/18:0)
long-chain fatty acyl-CoA + DG(12:0/16:0/0:0) => Coenzyme A + TG(12:0/14:0/16:0)
long-chain fatty acyl-CoA + DG(12:0/15:0/0:0) => Coenzyme A + TG(12:0/15:0/15:0)
long-chain fatty acyl-CoA + DG(14:0/14:0/0:0) => Coenzyme A + Trimyristin
long-chain fatty acyl-CoA + DG(16:0/16:0/0:0) => Coenzyme A + TG(10:0/10:0/22:1(13Z))
long-chain fatty acyl-CoA + DG(10:0/20:1(13Z)/0:0) => Coenzyme A + TG(10:0/12:0/20:1(13Z))
long-chain fatty acyl-CoA + DG(10:0/18:1(9Z)/0:0) => Coenzyme A + TG(10:0/14:0/18:1(9Z))
long-chain fatty acyl-CoA + DG(10:0/18:0/0:0) => Coenzyme A + TG(10:0/14:1(9Z)/18:0)
long-chain fatty acyl-CoA + DG(10:0/16:1(9Z)/0:0) => Coenzyme A + TG(10:0/16:0/16:1(9Z))
long-chain fatty acyl-CoA + DG(12:0/18:1(9Z)/0:0) => Coenzyme A + TG(12:0/12:0/18:1(9Z))
long-chain fatty acyl-CoA + DG(12:0/16:1(9Z)/0:0) => Coenzyme A + TG(12:0/14:0/16:1(9Z))
long-chain fatty acyl-CoA + DG(12:0/16:0/0:0) => Coenzyme A + TG(12:0/14:1(9Z)/16:0)
long-chain fatty acyl-CoA + DG(12:0/15:1(9Z)/0:0) => Coenzyme A + TG(12:0/15:0/15:1(9Z))
long-chain fatty acyl-CoA + DG(10:0/10:0/0:0) => Coenzyme A + TG(10:0/10:0/22:1(13Z))
long-chain fatty acyl-CoA + DG(14:0/14:1(9Z)/0:0) => Coenzyme A + TG(14:0/14:0/14:1(9Z))
long-chain fatty acyl-CoA + DG(10:0/18:1(9Z)/0:0) => Coenzyme A + TG(10:0/14:1(9Z)/18:1(9Z))
long-chain fatty acyl-CoA + DG(10:0/16:1(9Z)/0:0) => Coenzyme A + TG(10:0/16:1(9Z)/16:1(9Z))
long-chain fatty acyl-CoA + DG(12:0/16:1(9Z)/0:0) => Coenzyme A + TG(12:0/14:1(9Z)/16:1(9Z))
long-chain fatty acyl-CoA + DG(12:0/15:1(9Z)/0:0) => Coenzyme A + TG(12:0/15:1(9Z)/15:1(9Z))
long-chain fatty acyl-CoA + DG(14:0/14:1(9Z)/0:0) => Coenzyme A + TG(14:0/14:1(9Z)/14:1(9Z))
long-chain fatty acyl-CoA + DG(14:1(9Z)/14:1(9Z)/0:0) => Coenzyme A + TG(14:1(9Z)/14:1(9Z)/14:1(9Z))
long-chain fatty acyl-CoA + DG(10:0/18:0/0:0) => Coenzyme A + TG(10:0/15:0/18:0)
long-chain fatty acyl-CoA + DG(12:0/16:0/0:0) => Coenzyme A + TG(12:0/15:0/16:0)
long-chain fatty acyl-CoA + DG(14:0/15:0/0:0) => Coenzyme A + TG(14:0/14:0/15:0)
long-chain fatty acyl-CoA + DG(10:0/23:1(9Z)/0:0) => Coenzyme A + TG(10:0/10:0/23:1(9Z))
long-chain fatty acyl-CoA + DG(10:0/18:1(9Z)/0:0) => Coenzyme A + TG(10:0/15:0/18:1(9Z))
long-chain fatty acyl-CoA + DG(10:0/15:1(9Z)/0:0) => Coenzyme A + TG(10:0/15:1(9Z)/18:0)
long-chain fatty acyl-CoA + DG(12:0/16:1(9Z)/0:0) => Coenzyme A + TG(12:0/15:0/16:1(9Z))
long-chain fatty acyl-CoA + DG(12:0/15:1(9Z)/0:0) => Coenzyme A + TG(12:0/15:1(9Z)/16:0)
long-chain fatty acyl-CoA + DG(14:0/15:1(9Z)/0:0) => Coenzyme A + TG(14:0/14:0/15:1(9Z))
long-chain fatty acyl-CoA + DG(14:0/15:0/0:0) => Coenzyme A + TG(14:0/14:1(9Z)/15:0)
long-chain fatty acyl-CoA + DG(10:0/15:1(9Z)/0:0) => Coenzyme A + TG(10:0/15:1(9Z)/18:1(9Z))
long-chain fatty acyl-CoA + DG(12:0/15:1(9Z)/0:0) => Coenzyme A + TG(12:0/15:1(9Z)/16:1(9Z))
long-chain fatty acyl-CoA + DG(14:0/15:1(9Z)/0:0) => Coenzyme A + TG(14:0/14:1(9Z)/15:1(9Z))
long-chain fatty acyl-CoA + DG(14:1(9Z)/15:0/0:0) => Coenzyme A + TG(14:1(9Z)/14:1(9Z)/15:0)
long-chain fatty acyl-CoA + DG(10:0/24:0/0:0) => Coenzyme A + TG(10:0/10:0/24:0)
long-chain fatty acyl-CoA + DG(10:0/22:0/0:0) => Coenzyme A + TG(10:0/12:0/22:0)
long-chain fatty acyl-CoA + DG(10:0/20:0/0:0) => Coenzyme A + TG(10:0/14:0/20:0)
long-chain fatty acyl-CoA + DG(10:0/18:0/0:0) => Coenzyme A + TG(10:0/16:0/18:0)
long-chain fatty acyl-CoA + DG(12:0/20:0/0:0) => Coenzyme A + TG(12:0/12:0/20:0)
long-chain fatty acyl-CoA + DG(12:0/18:0/0:0) => Coenzyme A + TG(12:0/14:0/18:0)
long-chain fatty acyl-CoA + DG(12:0/16:0/0:0) => Coenzyme A + TG(12:0/16:0/16:0)
long-chain fatty acyl-CoA + DG(14:0/16:0/0:0) => Coenzyme A + TG(14:0/14:0/16:0)
long-chain fatty acyl-CoA + DG(14:0/15:0/0:0) => Coenzyme A + TG(14:0/15:0/15:0)
long-chain fatty acyl-CoA + DG(10:0/10:0/0:0) => Coenzyme A + TG(10:0/10:0/24:1(15Z))
long-chain fatty acyl-CoA + DG(10:0/12:0/0:0) => Coenzyme A + TG(10:0/12:0/22:1(13Z))
long-chain fatty acyl-CoA + DG(10:0/20:1(13Z)/0:0) => Coenzyme A + TG(10:0/14:0/20:1(13Z))
long-chain fatty acyl-CoA + DG(10:0/20:0/0:0) => Coenzyme A + TG(10:0/14:1(9Z)/20:0)
long-chain fatty acyl-CoA + DG(10:0/18:1(9Z)/0:0) => Coenzyme A + TG(10:0/16:0/18:1(9Z))
long-chain fatty acyl-CoA + DG(10:0/18:0/0:0) => Coenzyme A + TG(10:0/16:1(9Z)/18:0)
long-chain fatty acyl-CoA + DG(12:0/20:1(13Z)/0:0) => Coenzyme A + TG(12:0/12:0/20:1(13Z))
long-chain fatty acyl-CoA + DG(12:0/18:1(9Z)/0:0) => Coenzyme A + TG(12:0/14:0/18:1(9Z))
long-chain fatty acyl-CoA + DG(12:0/18:0/0:0) => Coenzyme A + TG(12:0/14:1(9Z)/18:0)
long-chain fatty acyl-CoA + DG(12:0/16:1(9Z)/0:0) => Coenzyme A + TG(12:0/16:0/16:1(9Z))
long-chain fatty acyl-CoA + DG(14:0/16:1(9Z)/0:0) => Coenzyme A + TG(14:0/14:0/16:1(9Z))
long-chain fatty acyl-CoA + DG(14:0/16:0/0:0) => Coenzyme A + TG(14:0/14:1(9Z)/16:0)
long-chain fatty acyl-CoA + DG(14:0/15:1(9Z)/0:0) => Coenzyme A + TG(14:0/15:0/15:1(9Z))
long-chain fatty acyl-CoA + DG(14:1(9Z)/15:0/0:0) => Coenzyme A + TG(14:1(9Z)/15:0/15:0)
long-chain fatty acyl-CoA + DG(10:0/20:1(13Z)/0:0) => Coenzyme A + TG(10:0/14:1(9Z)/20:1(13Z))
long-chain fatty acyl-CoA + DG(10:0/18:1(9Z)/0:0) => Coenzyme A + TG(10:0/16:1(9Z)/18:1(9Z))
long-chain fatty acyl-CoA + DG(12:0/18:1(9Z)/0:0) => Coenzyme A + TG(12:0/14:1(9Z)/18:1(9Z))
long-chain fatty acyl-CoA + DG(12:0/16:1(9Z)/0:0) => Coenzyme A + TG(12:0/16:1(9Z)/16:1(9Z))
long-chain fatty acyl-CoA + DG(14:0/16:1(9Z)/0:0) => Coenzyme A + TG(14:0/14:1(9Z)/16:1(9Z))
long-chain fatty acyl-CoA + DG(14:0/15:1(9Z)/0:0) => Coenzyme A + TG(14:0/15:1(9Z)/15:1(9Z))
long-chain fatty acyl-CoA + DG(14:1(9Z)/16:0/0:0) => Coenzyme A + TG(14:1(9Z)/14:1(9Z)/16:0)
long-chain fatty acyl-CoA + DG(14:1(9Z)/15:1(9Z)/0:0) => Coenzyme A + TG(14:1(9Z)/15:0/15:1(9Z))
long-chain fatty acyl-CoA + DG(10:0/25:0/0:0) => Coenzyme A + TG(10:0/10:0/25:0)
long-chain fatty acyl-CoA + DG(10:0/20:0/0:0) => Coenzyme A + TG(10:0/15:0/20:0)
long-chain fatty acyl-CoA + DG(12:0/18:0/0:0) => Coenzyme A + TG(12:0/15:0/18:0)
long-chain fatty acyl-CoA + DG(14:0/16:0/0:0) => Coenzyme A + TG(14:0/15:0/16:0)
long-chain fatty acyl-CoA + DG(15:0/15:0/0:0) => Coenzyme A + TG(15:0/15:0/15:0)
long-chain fatty acyl-CoA + DG(10:0/10:0/0:0) => Coenzyme A + TG(10:0/10:0/25:1(15Z))
long-chain fatty acyl-CoA + DG(10:0/23:1(9Z)/0:0) => Coenzyme A + TG(10:0/12:0/23:1(9Z))
long-chain fatty acyl-CoA + DG(10:0/20:1(13Z)/0:0) => Coenzyme A + TG(10:0/15:0/20:1(13Z))
long-chain fatty acyl-CoA + DG(10:0/15:1(9Z)/0:0) => Coenzyme A + TG(10:0/15:1(9Z)/20:0)
long-chain fatty acyl-CoA + DG(12:0/18:1(9Z)/0:0) => Coenzyme A + TG(12:0/15:0/18:1(9Z))
long-chain fatty acyl-CoA + DG(12:0/15:1(9Z)/0:0) => Coenzyme A + TG(12:0/15:1(9Z)/18:0)
long-chain fatty acyl-CoA + DG(14:0/16:1(9Z)/0:0) => Coenzyme A + TG(14:0/15:0/16:1(9Z))
long-chain fatty acyl-CoA + DG(14:0/15:1(9Z)/0:0) => Coenzyme A + TG(14:0/15:1(9Z)/16:0)
long-chain fatty acyl-CoA + DG(14:1(9Z)/16:0/0:0) => Coenzyme A + TG(14:1(9Z)/15:0/16:0)
long-chain fatty acyl-CoA + DG(15:0/15:1(9Z)/0:0) => Coenzyme A + TG(15:0/15:0/15:1(9Z))
long-chain fatty acyl-CoA + DG(10:0/15:1(9Z)/0:0) => Coenzyme A + TG(10:0/15:1(9Z)/20:1(13Z))
long-chain fatty acyl-CoA + DG(12:0/15:1(9Z)/0:0) => Coenzyme A + TG(12:0/15:1(9Z)/18:1(9Z))
long-chain fatty acyl-CoA + DG(14:0/15:1(9Z)/0:0) => Coenzyme A + TG(14:0/15:1(9Z)/16:1(9Z))
long-chain fatty acyl-CoA + DG(14:1(9Z)/16:1(9Z)/0:0) => Coenzyme A + TG(14:1(9Z)/15:0/16:1(9Z))
long-chain fatty acyl-CoA + DG(14:1(9Z)/15:1(9Z)/0:0) => Coenzyme A + TG(14:1(9Z)/15:1(9Z)/16:0)
long-chain fatty acyl-CoA + DG(15:0/15:1(9Z)/0:0) => Coenzyme A + TG(15:0/15:1(9Z)/15:1(9Z))
long-chain fatty acyl-CoA + DG(14:1(9Z)/15:1(9Z)/0:0) => Coenzyme A + TG(14:1(9Z)/15:1(9Z)/16:1(9Z))
long-chain fatty acyl-CoA + DG(15:1(9Z)/15:1(9Z)/0:0) => Coenzyme A + TG(15:1(9Z)/15:1(9Z)/15:1(9Z))
long-chain fatty acyl-CoA + DG(10:0/26:0/0:0) => Coenzyme A + TG(10:0/10:0/26:0)
long-chain fatty acyl-CoA + DG(10:0/24:0/0:0) => Coenzyme A + TG(10:0/12:0/24:0)
long-chain fatty acyl-CoA + DG(10:0/22:0/0:0) => Coenzyme A + TG(10:0/14:0/22:0)
long-chain fatty acyl-CoA + DG(10:0/20:0/0:0) => Coenzyme A + TG(10:0/16:0/20:0)
long-chain fatty acyl-CoA + DG(10:0/18:0/0:0) => Coenzyme A + TG(10:0/18:0/18:0)
long-chain fatty acyl-CoA + DG(12:0/22:0/0:0) => Coenzyme A + TG(12:0/12:0/22:0)
long-chain fatty acyl-CoA + DG(12:0/20:0/0:0) => Coenzyme A + TG(12:0/14:0/20:0)
long-chain fatty acyl-CoA + DG(12:0/18:0/0:0) => Coenzyme A + TG(12:0/16:0/18:0)
long-chain fatty acyl-CoA + DG(14:0/18:0/0:0) => Coenzyme A + TG(14:0/14:0/18:0)
long-chain fatty acyl-CoA + DG(14:0/16:0/0:0) => Coenzyme A + TG(14:0/16:0/16:0)
long-chain fatty acyl-CoA + DG(15:0/16:0/0:0) => Coenzyme A + TG(15:0/15:0/16:0)
long-chain fatty acyl-CoA + DG(10:0/10:0/0:0) => Coenzyme A + TG(10:0/10:0/26:1(5Z))
long-chain fatty acyl-CoA + DG(10:0/12:0/0:0) => Coenzyme A + TG(10:0/12:0/24:1(15Z))
long-chain fatty acyl-CoA + DG(10:0/14:0/0:0) => Coenzyme A + TG(10:0/14:0/22:1(13Z))
long-chain fatty acyl-CoA + DG(10:0/22:0/0:0) => Coenzyme A + TG(10:0/14:1(9Z)/22:0)
long-chain fatty acyl-CoA + DG(10:0/20:1(13Z)/0:0) => Coenzyme A + TG(10:0/16:0/20:1(13Z))
long-chain fatty acyl-CoA + DG(10:0/20:0/0:0) => Coenzyme A + TG(10:0/16:1(9Z)/20:0)
long-chain fatty acyl-CoA + DG(10:0/18:1(9Z)/0:0) => Coenzyme A + TG(10:0/18:0/18:1(9Z))
long-chain fatty acyl-CoA + DG(12:0/12:0/0:0) => Coenzyme A + TG(12:0/12:0/22:1(13Z))
long-chain fatty acyl-CoA + DG(12:0/20:1(13Z)/0:0) => Coenzyme A + TG(12:0/14:0/20:1(13Z))
long-chain fatty acyl-CoA + DG(12:0/20:0/0:0) => Coenzyme A + TG(12:0/14:1(9Z)/20:0)
long-chain fatty acyl-CoA + DG(12:0/18:1(9Z)/0:0) => Coenzyme A + TG(12:0/16:0/18:1(9Z))
long-chain fatty acyl-CoA + DG(12:0/18:0/0:0) => Coenzyme A + TG(12:0/16:1(9Z)/18:0)
long-chain fatty acyl-CoA + DG(14:0/18:1(9Z)/0:0) => Coenzyme A + TG(14:0/14:0/18:1(9Z))
long-chain fatty acyl-CoA + DG(14:0/18:0/0:0) => Coenzyme A + TG(14:0/14:1(9Z)/18:0)
long-chain fatty acyl-CoA + DG(14:0/16:1(9Z)/0:0) => Coenzyme A + TG(14:0/16:0/16:1(9Z))
long-chain fatty acyl-CoA + DG(14:1(9Z)/16:0/0:0) => Coenzyme A + TG(14:1(9Z)/16:0/16:0)
long-chain fatty acyl-CoA + DG(15:0/16:1(9Z)/0:0) => Coenzyme A + TG(15:0/15:0/16:1(9Z))
long-chain fatty acyl-CoA + DG(15:0/15:1(9Z)/0:0) => Coenzyme A + TG(15:0/15:1(9Z)/16:0)
long-chain fatty acyl-CoA + DG(10:0/14:1(9Z)/0:0) => Coenzyme A + TG(10:0/14:1(9Z)/22:1(13Z))
long-chain fatty acyl-CoA + DG(10:0/20:1(13Z)/0:0) => Coenzyme A + TG(10:0/16:1(9Z)/20:1(13Z))
long-chain fatty acyl-CoA + DG(10:0/18:1(9Z)/0:0) => Coenzyme A + TG(10:0/18:1(9Z)/18:1(9Z))
long-chain fatty acyl-CoA + DG(12:0/20:1(13Z)/0:0) => Coenzyme A + TG(12:0/14:1(9Z)/20:1(13Z))
long-chain fatty acyl-CoA + DG(12:0/18:1(9Z)/0:0) => Coenzyme A + TG(12:0/16:1(9Z)/18:1(9Z))
long-chain fatty acyl-CoA + DG(14:0/18:1(9Z)/0:0) => Coenzyme A + TG(14:0/14:1(9Z)/18:1(9Z))
long-chain fatty acyl-CoA + DG(14:0/16:1(9Z)/0:0) => Coenzyme A + TG(14:0/16:1(9Z)/16:1(9Z))
long-chain fatty acyl-CoA + DG(14:1(9Z)/18:0/0:0) => Coenzyme A + TG(14:1(9Z)/14:1(9Z)/18:0)
long-chain fatty acyl-CoA + DG(14:1(9Z)/16:1(9Z)/0:0) => Coenzyme A + TG(14:1(9Z)/16:0/16:1(9Z))
long-chain fatty acyl-CoA + DG(15:0/15:1(9Z)/0:0) => Coenzyme A + TG(15:0/15:1(9Z)/16:1(9Z))
long-chain fatty acyl-CoA + DG(15:1(9Z)/15:1(9Z)/0:0) => Coenzyme A + TG(15:1(9Z)/15:1(9Z)/16:0)
long-chain fatty acyl-CoA + DG(10:0/10:0/0:0) => Coenzyme A + TG(10:0/10:0/27:0)
long-chain fatty acyl-CoA + DG(10:0/25:0/0:0) => Coenzyme A + TG(10:0/12:0/25:0)
long-chain fatty acyl-CoA + DG(10:0/22:0/0:0) => Coenzyme A + TG(10:0/15:0/22:0)
long-chain fatty acyl-CoA + DG(12:0/20:0/0:0) => Coenzyme A + TG(12:0/15:0/20:0)
long-chain fatty acyl-CoA + DG(14:0/18:0/0:0) => Coenzyme A + TG(14:0/15:0/18:0)
long-chain fatty acyl-CoA + DG(15:0/16:0/0:0) => Coenzyme A + TG(15:0/16:0/16:0)
long-chain fatty acyl-CoA + DG(10:0/28:0/0:0) => Coenzyme A + TG(10:0/10:0/28:0)
long-chain fatty acyl-CoA + DG(10:0/26:0/0:0) => Coenzyme A + TG(10:0/12:0/26:0)
long-chain fatty acyl-CoA + DG(10:0/24:0/0:0) => Coenzyme A + TG(10:0/14:0/24:0)
long-chain fatty acyl-CoA + DG(10:0/22:0/0:0) => Coenzyme A + TG(10:0/16:0/22:0)
long-chain fatty acyl-CoA + DG(10:0/20:0/0:0) => Coenzyme A + TG(10:0/18:0/20:0)
long-chain fatty acyl-CoA + DG(12:0/24:0/0:0) => Coenzyme A + TG(12:0/12:0/24:0)
long-chain fatty acyl-CoA + DG(12:0/22:0/0:0) => Coenzyme A + TG(12:0/14:0/22:0)
long-chain fatty acyl-CoA + DG(12:0/20:0/0:0) => Coenzyme A + TG(12:0/16:0/20:0)
long-chain fatty acyl-CoA + DG(12:0/18:0/0:0) => Coenzyme A + TG(12:0/18:0/18:0)
long-chain fatty acyl-CoA + DG(14:0/20:0/0:0) => Coenzyme A + TG(14:0/14:0/20:0)
long-chain fatty acyl-CoA + DG(14:0/18:0/0:0) => Coenzyme A + TG(14:0/16:0/18:0)
long-chain fatty acyl-CoA + DG(15:0/18:0/0:0) => Coenzyme A + TG(15:0/15:0/18:0)
long-chain fatty acyl-CoA + DG(10:0/10:0/0:0) => Coenzyme A + TG(10:0/10:0/29:0)
long-chain fatty acyl-CoA + DG(10:0/12:0/0:0) => Coenzyme A + TG(10:0/12:0/27:0)
long-chain fatty acyl-CoA + DG(10:0/25:0/0:0) => Coenzyme A + TG(10:0/14:0/25:0)
long-chain fatty acyl-CoA + DG(10:0/24:0/0:0) => Coenzyme A + TG(10:0/15:0/24:0)
long-chain fatty acyl-CoA + DG(12:0/12:0/0:0) => Coenzyme A + TG(12:0/12:0/25:0)
long-chain fatty acyl-CoA + DG(12:0/22:0/0:0) => Coenzyme A + TG(12:0/15:0/22:0)
long-chain fatty acyl-CoA + DG(14:0/20:0/0:0) => Coenzyme A + TG(14:0/15:0/20:0)
long-chain fatty acyl-CoA + DG(15:0/18:0/0:0) => Coenzyme A + TG(15:0/16:0/18:0)
long-chain fatty acyl-CoA + DG(10:0/30:0/0:0) => Coenzyme A + TG(10:0/10:0/30:0)
long-chain fatty acyl-CoA + DG(10:0/28:0/0:0) => Coenzyme A + TG(10:0/12:0/28:0)
long-chain fatty acyl-CoA + DG(10:0/26:0/0:0) => Coenzyme A + TG(10:0/14:0/26:0)
long-chain fatty acyl-CoA + DG(10:0/25:0/0:0) => Coenzyme A + TG(10:0/15:0/25:0)
long-chain fatty acyl-CoA + DG(10:0/24:0/0:0) => Coenzyme A + TG(10:0/16:0/24:0)
long-chain fatty acyl-CoA + DG(10:0/22:0/0:0) => Coenzyme A + TG(10:0/18:0/22:0)
long-chain fatty acyl-CoA + DG(10:0/20:0/0:0) => Coenzyme A + TG(10:0/20:0/20:0)
long-chain fatty acyl-CoA + DG(12:0/26:0/0:0) => Coenzyme A + TG(12:0/12:0/26:0)
long-chain fatty acyl-CoA + DG(12:0/24:0/0:0) => Coenzyme A + TG(12:0/14:0/24:0)